Left side:
- angiotensin I [angiotensin I dizwitterion]: CHEBI:147350; formula C62H89N17O14, charge 0; SMILES CC[C@H](C)[C@H](NC(=O)[C@H](Cc1ccc(O)cc1)NC(=O)[C@@H](NC(=O)[C@H](CCCNC(N)=[NH2+])NC(=O)[C@@H]([NH3+])CC(=O)[O-])C(C)C)C(=O)N[C@@H](Cc1cnc[nH]1)C(=O)N1CCC[C@H]1C(=O)N[C@@H](Cc1ccccc1)C(=O)N[C@@H](Cc1c[nH]cn1)C(=O)N[C@@H](CC(C)C)C(=O)[O-]
- H2O [water]: CHEBI:15377; formula H2O, charge 0; SMILES O
Right side:
- angiotensin-(1-9) [angiotensin (1-9) dizwitterion]: CHEBI:147351; formula C56H78N16O13, charge 0; SMILES CC[C@H](C)[C@H](NC(=O)[C@H](Cc1ccc(O)cc1)NC(=O)[C@@H](NC(=O)[C@H](CCCNC(N)=[NH2+])NC(=O)[C@@H]([NH3+])CC(=O)[O-])C(C)C)C(=O)N[C@@H](Cc1cnc[nH]1)C(=O)N1CCC[C@H]1C(=O)N[C@@H](Cc1ccccc1)C(=O)N[C@@H](Cc1c[nH]cn1)C(=O)[O-]
- L-leucine [L-leucine zwitterion]: CHEBI:57427; formula C6H13NO2, charge 0; SMILES CC(C)C[C@H]([NH3+])C(=O)[O-]
Reaction SMILES (left to right): CC[C@H](C)[C@H](NC(=O)[C@H](CC1=CC=C(O)C=C1)NC(=O)[C@@H](NC(=O)[C@H](CCCNC(N)=[NH2+])NC(=O)[C@@H]([NH3+])CC(=O)[O-])C(C)C)C(=O)N[C@@H](CC1=CN=CN1)C(=O)N1CCC[C@H]1C(=O)N[C@@H](CC1=CC=CC=C1)C(=O)N[C@@H](CC1=CNC=N1)C(=O)N[C@@H](CC(C)C)C(=O)[O-].[H]O[H]>>CC[C@H](C)[C@H](NC(=O)[C@H](CC1=CC=C(O)C=C1)NC(=O)[C@@H](NC(=O)[C@H](CCCNC(N)=[NH2+])NC(=O)[C@@H]([NH3+])CC(=O)[O-])C(C)C)C(=O)N[C@@H](CC1=CN=CN1)C(=O)N1CCC[C@H]1C(=O)N[C@@H](CC1=CC=CC=C1)C(=O)N[C@@H](CC1=CNC=N1)C(=O)[O-].CC(C)C[C@H]([NH3+])C(=O)[O-]
Status: approved, chemically balanced.

Enzymes curated in Swiss-Prot (7 proteins, 7 organisms):
- Homo sapiens (Human): ACE2, Angiotensin-converting enzyme 2 (Q9BYF1; physiological direction left-to-right; experimental; PMID:10924499, PMID:10969042, PMID:11815627, PMID:19021774)
- Bos taurus (Bovine): ACE2, Angiotensin-converting enzyme 2 (Q58DD0; physiological direction left-to-right; by similarity)
- Felis catus (Cat) (Felis silvestris catus): ACE2, Angiotensin-converting enzyme 2 (Q56H28; physiological direction left-to-right; by similarity)
- Mus musculus (Mouse): Ace2, Angiotensin-converting enzyme 2 (Q8R0I0; physiological direction left-to-right; by similarity)
- Paguma larvata (Masked palm civet): ACE2, Angiotensin-converting enzyme 2 (Q56NL1; physiological direction left-to-right; by similarity)
- Pongo abelii (Sumatran orangutan) (Pongo pygmaeus abelii): ACE2, Angiotensin-converting enzyme 2 (Q5RFN1; physiological direction left-to-right; by similarity)
- Rattus norvegicus (Rat): Ace2, Angiotensin-converting enzyme 2 (Q5EGZ1; physiological direction left-to-right; by similarity)

Literature: PMID:10924499, PMID:11815627, PMID:10969042

These participants make up RHEA:63532: angiotensin I + H2O = angiotensin-(1-9) + L-leucine
